Relations of Homo sapiens NIM1K in Comparative Toxicogenomics Database, through Pathway Commons
This database curates links between chemicals and genes. Its gene-to-gene pairs are inferred by rule, often only because both genes are linked to the same chemical, so the cited papers may not show a direct effect.

NIM1K has its expression controlled by TGFB1 [PMID 30165855].
NIM1K is affected by 17beta-estradiol [PMID 30165855]; BKM120 [PMID 36139627]; aldehyde [PMID 25014914]; benzo[a]pyrene [PMID 22316170, 27901495, 30157460]; benzo[e]pyrene [PMID 30157460]; butanal [PMID 26079696]; carbamazepine [PMID 25979313]; dioxygen [PMID 24236059]; methapyrilene [PMID 30157460]; pentanal [PMID 26079696]; rotenone [PMID 29955902]; silicon dioxide [PMID 25895662]; sotorasib [PMID 36139627]; temozolomide [PMID 31758290]; trametinib [PMID 36139627]; valproic acid [PMID 23179753].